Ligand: Gal-B2
Type: peptide

Targets:
- GAL1 receptor [GALR1] (agonist; pKi 8.5; human; PMID 19053761)
- GAL2 receptor [GALR2] (agonist; pKi 7.3; human; PMID 19053761)